Left side:
- a 1-acyl-sn-glycerol [1-acyl-sn-glycerol]: CHEBI:64683; formula C4H7O4R, charge 0; SMILES *C(=O)OC[C@@H](O)CO
- H2O [water]: CHEBI:15377; formula H2O, charge 0; SMILES O
Right side:
- glycerol: CHEBI:17754; formula C3H8O3, charge 0; SMILES OCC(O)CO
- a fatty acid [fatty acid anion]: CHEBI:28868; formula CO2R, charge -1; SMILES *C(=O)[O-]
- H(+) [hydron]: CHEBI:15378; formula H, charge 1; SMILES [H+]
Reaction SMILES (left to right): *C(=O)OC[C@@H](O)CO.[H]O[H]>>OCC(O)CO.*C(=O)[O-].[H+]
Status: approved, chemically balanced.

Literature: PMID:7295742, PMID:20554061

These participants make up RHEA:32875: a 1-acyl-sn-glycerol + H2O = glycerol + a fatty acid + H(+)
Gene Ontology function: GO:0047372 monoacylglycerol lipase activity
Specific form of: a 1-acylglycerol + H2O = glycerol + a fatty acid + H(+) (RHEA:34019)
